MAPRE1: innate immunity interactions
Curated in InnateDB. Organism: Homo sapiens.

- Complex of 3 interactors (physical association). coimmunoprecipitation, epithelial cell, cervical cancer cell line, PMID 11533658
- IL7R interacts with MAPRE1 (physical association). anti bait coimmunoprecipitation, CD4-positive helper T cell, PMID 20167604